Current Understanding and Management of Plasma Cell Mastitis: Can We Benefit from What We Know?
Current Understanding and Management of Plasma Cell Mastitis: Can We Benefit from What We Know?. Mengying Xing, et al. Breast Care (Basel). 2022 Jun;17(3):321-329. PMC9247483, F2

Molecular mechanisms of mammary ductal epithelium interaction with the breast microenvironment. PRL promotes proinflammatory activity by activating the NF-κB pathway in mammary epithelial cells to trigger the secretion of cytokines, such as IL-1β, IL-6, IL-8, GM-CSF, and TNF-α, among which IL-6 binds to gp130 in plasma cells to activate the JAK/STAT signaling pathway followed by the upregulation of Bcl-2 (prolonged survival) and ICAM-1 (enhanced penetration and aggregation). Moreover, PRL promotes the secretion of TNF-α and IL-12 via NF-κB and IRF-1 in WBCs. In the presence of IL-6, B cells differentiate into plasma cells, which effectively forms a positive feedback loop of IL-6/JAK/STAT signaling, followed by local accumulation in the breast, while IL-6 from plasma cells promotes B-cell differentiation, and vice versa. In mammary ductal epithelium, SOCS2 binds to the growth hormone receptor phosphopeptide to cause its interaction with the JAK/STAT signaling pathway, which is inhibited by SOCS2 p.R96C point mutations that induce an uncontrolled inflammatory response. The PI3K-Akt-mTOR signaling pathway is prominently upregulated in human PCM tissue with an unknown activator. Bacterial MDP specifically binds to NOD2 on mammary ductal epithelium and activates the NF-κB signaling pathway to produce chemokines and proinflammatory factors. PCM, plasma cell mastitis; PRL, serum prolactin; NF, nuclear factor; IL, interleukin; GM-CSF, colony-stimulating factor 2; TNF, tumor necrosis factor; JAK, Janus kinase; STAT, signal transducers and activators of transcription; IRF-1, interferon regulatory factor 1; WBCs, white blood cells; SOCS2, suppressor of cytokine signaling 2; ICAM, intercellular adhesion molecule; NOD2, nucleotide-binding oligomerization domain containing 2; MDP, muramyl dipeptide; gp130, glycoprotein 130.

Candidate Homo sapiens genes, from OCR of the figure and alias matching: CD4, SOCS2, GHR, STAT3, TNF, MTOR, ICAM1, PRL, COD2
